Pathway figure: Renal metabolism and hypertension
Paper: Renal metabolism and hypertension. Zhongmin Tian, et al. Nat Commun. 2021;12:963. PMC7878744, F1
Possible Homo sapiens genes, matched automatically to the figure's text: ACY1, PEPC, HMGCS2, CS, GLS

Caption: A Major metabolic pathways in the kidney. To make the figure comprehensible, only rate-limiting or key enzymes are shown, and arrows that contain multiple enzymatic steps are shown as dashed arrows. The box surrounded by the dashed line indicates mitochondria. FBP fructose 1,6-bisphosphatase, PEPCK-C cytosolic phosphoenolpyruvate carboxykinase, HK hexokinase, PFK-1 phosphofructokinase-1, PK pyruvate kinase, CPT1 carnitine palmitoyltransferase I, HMGCS2 mitochondrial HMG-CoA synthetase, SCOT succinyl-CoA:3-ketoacid-CoA transferase, GLS glutaminase, CS citrate synthase, IDH isocitrate dehydrogenase, α-KGDH α-Ketoglutarate dehydrogenase. B Examples of approved or investigational drugs targeting the metabolic pathways. C Major metabolic pathways in nephron segments. Colors of bars correspond to the colors of pathway names in panel A. The percentages indicate the percent of the filtered sodium reabsorbed or excreted.
